An enzyme

Reaction:
* S-adenosyl-L-methionine + a uridine in tRNA = S-methyl-5'-thioadenosine + a 3-[(3S)-3-amino-3-carboxypropyl]uridine in tRNA

Reactions in KEGG:
* S-Adenosyl-L-methionine + tRNA uridine <=> 5'-Methylthioadenosine + 3-[(3S)-3-Amino-3-carboxypropyl]-uridine in tRNA (R03019)

Substrates:
* S-adenosyl-L-methionine; uridine in tRNA

Products:
* S-methyl-5'-thioadenosine; 3-[(3S)-3-amino-3-carboxypropyl]uridine in tRNA

Name of this enzyme: tRNA-uridine aminocarboxypropyltransferase
EC 2.5.1.25
Class: Transferases > Transferring alkyl or aryl groups, other than methyl groups > Transferring alkyl or aryl groups, other than methyl groups (only sub-subclass identified to date)
Systematic name: S-adenosyl-L-methionine:uridine in tRNA 3-[(3S)-3-amino-3-carboxypropyl]transferase
Also called: S-adenosyl-L-methionine:tRNA-uridine 3-(3-amino-3-carboxypropyl)transferase; tapT (gene name); DTWD1 (gene name); DTWD2 (gene name); S-adenosyl-L-methionine:uridine47 in tRNAPhe 3-[(3S)-3-amino-3-carboxypropyl]transferase

Comment:
* 3-[(3S)-3-amino-3-carboxypropyl]uridine (acp3U) is a highly conserved modification found in tRNA core region in bacteria and eukaryotes that confers thermal stability on tRNA. The enzyme from the bacterium Escherichia coli catalyses the modification of uridine47 in the V-loop of tRNAs for Arg2, Ile1, Ile2, Ile2v, Lys, Met, Phe, Val2A, and Val2B. The human homologs DTWD1 and DTWD2 are responsible for acp3U formation at positions 20 and 20a, respectively, in the D-loop of several cytoplasmic tRNAs.

Orthologs:
* tRNA-uridine aminocarboxypropyltransferase (DTWD1, K25070): human DTWD1
* tRNA-uridine aminocarboxypropyltransferase (DTWD2, tapT, K05812): human DTWD2; Arabidopsis AT2G41750; E. coli tapT

History:
* EC 2.5.1.25 created 1984, modified 2014, modified 2020

References:
* Nishimura S et al. Enzymatic synthesis of 3-(3-amino-3-carboxypropyl)uridine in Escherichia coli phenylalanine transfer RNA: transfer of the 3-amino-acid-3-carboxypropyl group from S-adenosylmethionine. Biochem Biophys Res Commun 57:702-8 (1974) PMID:4597321
* Takakura M et al. Biogenesis and functions of aminocarboxypropyluridine in tRNA. Nat Commun 10:5542 (2019) PMID:31804502
* Meyer B et al. Identification of the 3-amino-3-carboxypropyl (acp) transferase enzyme responsible for acp3U formation at position 47 in Escherichia coli tRNAs. Nucleic Acids Res 48:1435-1450 (2020) PMID:31863583
